GPR63
Organism: Homo sapiens
Identifier: Q9BZJ6
Protein name: Probable G protein-coupled receptor 63

Regulation collected from pathway and interaction resources:
AR (Androgen receptor) regulates transcription of GPR63 [HTRIdb; PMID 20610535]
5283560 acts on GPR63 [Guide2Pharma; PMID 12618218]
644260 acts on GPR63 [Guide2Pharma; PMID 12618218]
9547172 acts on GPR63 [Guide2Pharma; PMID 12618218]
Binding partners, no direction known: FYN [DOMINO, SPIKE; PMID 17474147]

Intercellular roles and location: cell surface, extracellular, intracellular, plasma membrane, plasma membrane transmembrane, receptor, transmembrane